Pathway figure: Crosstalk Among YAP, LncRNA, and Tumor-Associated Macrophages in Tumorigenesis Development
Paper: Crosstalk Among YAP, LncRNA, and Tumor-Associated Macrophages in Tumorigenesis Development. Jing Xu, et al. Front Oncol. 2021;11:810893. PMC8770286, F2
Possible Homo sapiens genes, matched automatically to the figure's text: GHET1, JPX, LINC01559, SIAH1, SIAH2, MST1, LATS1, LATS2, SNHG9, HOTTIP, GAS5, UC.134

Caption: HIPPO-YAP signaling pathway and its regulation by lncRNA.
